A biochemical reaction

## Equation
5alpha-Pregnan-20alpha-ol-3-one + NADPH + H+ <=> 5alpha-Pregnane-3alpha,20alpha-diol + NADP+

## Compounds
NADPH (C00005, C21H30N7O17P3)
NADP+ (C00006, C21H29N7O17P3)
H+ (C00080, H)
5alpha-Pregnan-20alpha-ol-3-one (C18041, C21H34O2)
5alpha-Pregnane-3alpha,20alpha-diol (C18042, C21H36O2)

## Substrate-product pairs
NADPH / NADP+ (RC00001)
5alpha-Pregnan-20alpha-ol-3-one / 5alpha-Pregnane-3alpha,20alpha-diol (RC00144)

## Pathways
Steroid hormone biosynthesis (map00140)
Metabolic pathways (map01100)

Name of this reaction: 5alpha-pregnane-3alpha,20alpha-diol:NADP+ oxidoreductase (A-specific)
KEGG reaction R08960

## Enzymes
3alpha-hydroxysteroid 3-dehydrogenase (Re-specific) (EC 1.1.1.213)

## Orthologs
3alpha-hydroxysteroid 3-dehydrogenase (AKR1C2, K00089): human AKR1C1, AKR1C2
aldo-keto reductase family 1 member C3 (AKR1C3, K04119): human AKR1C8, AKR1C3
